The process of AB aggregation.Notes: Amyloid precursor protein (APP) is a transmembrane protein
Mutations in presenilin 2 and its implications in Alzheimer’s disease and other dementia-associated disorders. Yan Cai, et al. Clin Interv Aging. 2015;10:1163-1172. PMC4507455, F1

The process of Aβ aggregation.Notes: Amyloid precursor protein (APP) is a transmembrane protein. APP processing includes non-amyloidogenic and amyloidogenic pathways. Non-amyloidogenic pathway (left): APP is cleaved by α-secretase in the middle of Aβ with production soluble APPα (sAPPα) and C-terminal fragment α (CTFα). Then CTFα is hydrolyzed by γ-secretase to generate APP intracellular domain (AICD). Amyloidogenic pathway (right): APP is cleaved by β-secretase resulting in N-terminal soluble APPβ (sAPPβ) leaving the C-terminal fragment β (CTFβ) which is hydrolyzed by γ-secretase to yield Aβ and AICD. Presenilin, nicastrin, anterior pharynx-defective 1 (APH-1) and presenilin enhancer 2 (PEN-2) are the parts of γ-secretase. PSEN mutation might increase γ-secretase activity to cause plaque forming.Abbreviations: AICD, APP intracellular domain; APP, amyloid precursor protein; APH-1, anterior pharynx-defective 1; CTFα, C-terminal fragment α; CTFβ, C-terminal fragment β; sAPP, soluble APP; PEN-2, presenilin enhancer 2.
